sanguinarine and macarpine biosynthesis

26 reactions in ModelSEED biochemistry, ordered through shared intermediates.

1. (S)-Reticuline:oxygen oxidoreductase (methylene-bridge-forming) (rxn02710): O2 + (+)-Reticuline => H2O2 + H+ + (S)-Scoulerine. EC 1.21.3.3
2. (S)-scoulerine, NADPH:oxygen oxidoreductase (methylenedioxy-bridge-forming) (rxn02712): NADPH + O2 + H+ + (S)-Scoulerine => 2 H2O + NADP + (S)-Cheilanthifoline. EC 1.14.21.2
3. (S)-cheilanthifoline, NADPH:oxygen oxidoreductase (methylenedioxy-bridge-forming) (rxn03206): NADPH + O2 + H+ + (S)-Cheilanthifoline => 2 H2O + NADP + Stylopine. EC 1.14.21.1
4. R04691 (rxn03207): S-Adenosyl-L-methionine + Stylopine <=> S-Adenosyl-homocysteine + (S)-cis-N-methylstylopine. EC 2.1.1.122
5. (S)-cis-N-methylstylopine,NADPH:oxygen oxidoreductase (14-hydroxylating) (rxn03215): NADPH + O2 + (S)-cis-N-methylstylopine => H2O + NADP + Protopine. EC 1.14.13.37
6. protopine,NADPH:oxygen oxidoreductase (6-hydroxylating) (rxn03214): NADPH + O2 + H+ + Protopine => H2O + NADP + 6-Hydroxyprotopine. EC 1.14.13.55
7. R04701 (rxn03216): 6-Hydroxyprotopine => 2 H2O + Dihydrosanguinarine
8. dihydrosanguinarine,NADPH:oxygen oxidoreductase (10-hydroxylating) (rxn03217): NADPH + O2 + H+ + Dihydrosanguinarine => H2O + NADP + 10-Hydroxydihydrosanguinarine. EC 1.14.13.56
9. S-Adenosyl-L-methionine:10-hydroxydihydrosanguinarine 10-O-methyltransferase (rxn03221): S-Adenosyl-L-methionine + 10-Hydroxydihydrosanguinarine <=> S-Adenosyl-homocysteine + H+ + Dihydrochelirubine. EC 2.1.1.119
10. Dihydrochelirubine:oxygen oxidoreductase (rxn03220): O2 + H+ + Dihydrochelirubine => H2O2 + Chelirubine. EC 1.5.3.12
11. Dihydrosanguinarine:oxygen oxidoreductase (rxn03218): O2 + H+ + Dihydrosanguinarine => H2O2 + Sanguinarine. EC 1.5.3.12
12. RXN-9276.c (rxn25471): Sanguinarine + NADH-P-OR-NOP <=> Dihydrosanguinarine + NAD-P-OR-NOP
13. unnamed reaction (rxn47517): O2 + Dihydrosanguinarine + Reduced flavin <=> H2O + Flavin. EC 1.14.14.100
14. S-Adenosyl-L-methionine:12-hydroxydihydrochelirubine 12-O-methyltransferase (rxn03219): S-Adenosyl-L-methionine + 12-Hydroxychelirubine <=> S-Adenosyl-homocysteine + H+ + Dihydromacarpine. EC 2.1.1.120
15. dihydromacarpine:oxygen oxidoreductase (rxn03261): O2 + H+ + Dihydromacarpine => H2O2 + Macarpine. EC 1.5.3.12
16. Dihydrochelirubine,NADPH:oxygen oxidoreductase (12-hydroxylating) (rxn03222): NADPH + O2 + H+ + Dihydrochelirubine => H2O + NADP + 12-Hydroxychelirubine. EC 1.14.13.57
17. RXN-8181.c (rxn06767): 6-Hydroxyprotopine <=> Dihydrosanguinarine
18. RXN-9276.c.metaexp.NADP_NADPH (rxn37409): NADPH + Sanguinarine <=> NADP + Dihydrosanguinarine
19. RXN-9276.c.metaexp.NAD_NADH (rxn37410): NADH + Sanguinarine <=> NAD + Dihydrosanguinarine
20. unnamed reaction (rxn41123): O2 + (S)-cis-N-methylstylopine + Reduced flavin <=> H2O + 2 H+ + Protopine + Flavin
21. unnamed reaction (rxn47885): O2 + Protopine + Reduced flavin <=> H2O + Flavin. EC 1.14.14.98
22. unnamed reaction (rxn41147): O2 + (S)-Scoulerine + Reduced flavin <=> 2 H2O + H+ + Flavin + (S)-nandinine. EC 1.14.19.73
23. unnamed reaction (rxn42789): Dihydrochelirubine + NAD-P-OR-NOP <=> Chelirubine + NADH-P-OR-NOP. EC 1.3.1.107
24. unnamed reaction (rxn44672): O2 + (S)-Scoulerine + Reduced flavin <=> 2 H2O + H+ + (S)-Cheilanthifoline + Flavin. EC 1.14.19.65
25. unnamed reaction (rxn47894): O2 + (S)-Cheilanthifoline + Reduced flavin <=> 2 H2O + H+ + Stylopine + Flavin. EC 1.14.19.64
26. unnamed reaction (rxn47202): O2 + Dihydrochelirubine + Reduced flavin <=> H2O + Flavin. EC 1.14.14.101

Classes: Isoquinoline and Benzylisoquinoline Alkaloid Biosynthesis; Alkaloid Biosynthesis; Nitrogen-Containing Secondary Compound Biosynthesis; Secondary Metabolite Biosynthesis